Molecular motor prototypes

Organism: Plasmodium falciparum 3D7
Source: Malaria Parasite Metabolic Pathways (MPMP)

Category: Cell-Cell Interactions > Motility

Roles in the map and the genes that fill them:
- Dynein heavy chains: PF3D7_0718000 (dynein heavy chain, putative); PF3D7_0729900 (dynein heavy chain, putative); PF3D7_0905300 (dynein heavy chain, putative); PF3D7_1023100 (dynein heavy chain, putative); PF3D7_1122900 (dynein heavy chain, putative); PF3D7_1202300 (dynein heavy chain, putative); PF3D7_1465800 (dynein beta chain, putative)
- Dynein light and intermediate chains: PF3D7_0204400 (dynein light chain, putative); PF3D7_0523500 (dynein light chain Tctex-type, putative); PF3D7_0729800 (dynein light chain, putative); PF3D7_0822500 (leucine-rich repeat protein dynein light chain 1); PF3D7_0906400 (dynein intermediate light chain, putative); PF3D7_0922000 (dynein intermediate chain, putative); PF3D7_1007100 (roadblock/lc7 domain-containing protein, putative); PF3D7_1020100 (flagellar outer arm dynein-associated protein, putative); PF3D7_1020300 (cytoplasmic dynein intermediate chain, putative); PF3D7_1037800 (dynein intermediate chain, putative); PF3D7_1114000 (dynein light chain Tctex-type, putative); PF3D7_1147100 (dynein light chain, putative); PF3D7_1213600 (dynein light chain 1, putative); PF3D7_1357300 (dynein light chain, putative); PF3D7_1420800 (dynein light chain, putative); PF3D7_1426300 (dynein intermediate chain, putative)
- dynein light chain, putative: PF3D7_1403500
- GAS8: PF3D7_1003900 (dynein attachment factor-domain containing protein, putative); PF3D7_1242400 (GAS8-like protein, putative)
- Kinesin heavy chain: PF3D7_0111000 (kinesin-8b); PF3D7_0317500 (kinesin-5); PF3D7_0724900 (kinesin-20, putative); PF3D7_1211000 (kinesin-x3, putative); PF3D7_1245600 (kinesin-15, putative)
- Kinesin light and intermediate chains: PF3D7_0319400 (kinesin-8x); PF3D7_0806600 (kinesin-like protein, putative); PF3D7_1020200 (conserved Plasmodium protein, unknown function); PF3D7_1146700 (kinesin-x4, putative); PF3D7_1245100 (kinesin-13, putative)
- Microtubule and actin binding protein: PF3D7_0414200 (calmodulin-like protein)
- Microtubule associated protein 1A/1B: PF3D7_1019900 (autophagy-related protein 8)
- Myosin heavy chains: PF3D7_0613900 (myosin E, putative); PF3D7_1140500 (myosin K, putative); PF3D7_1329100 (myosin F)
- Myosin heavy chains, Myosin J: PF3D7_1229800 (myosin J)
- Myosin light and intermediate chains: PF3D7_0503600 (myosin B); PF3D7_0627200 (myosin light chain, putative); PF3D7_1246400 (myosin a-tail interacting protein); PF3D7_1342600 (myosin A)
- Myosin light chain: PF3D7_1017500 (myosin essential light chain ELC)
- myosin light chain B: PF3D7_1118700
- myosin-specific chaperone unc: PF3D7_1420200 (myosin-specific chaperone unc, putative)
